Organism: Homo sapiens

Ligands in cell-cell communication lists:
- HDGFL3 (Hepatoma-derived growth factor-related protein 3): listed by Qiao 2014

Receptor: NISCH
Protein name: Nischarin